Organism: Homo sapiens

Complexes listed under this subunit:
1. [this subunit] x2 [PDB; PDB:7li5]

Subunit: E9PKB7